Curated chemical-gene interactions, Comparative Toxicogenomics Database
Organism: Mus musculus

The compound results in decreased activity of protein:
- Dnmt3a, Dnmt3b (PMID 25525263)

Compound: SGI-1027 (MeSH C581203)
